mir196d (ZFIN:ZDB-MIRNAG-050712-2)
GO-CAM causal activity model. Organism: Danio rerio.

Annotated activities:
- mir196d has mRNA regulatory element binding translation repressor activity [PMID 15105502]
- mir196d acts causally upstream of or within miRNA-mediated gene silencing by inhibition of translation [PMID 15105502]
- mir196d acts causally upstream of or within miRNA-mediated gene silencing by mRNA destabilization [PMID 15105502]
Other statements:
- mir196d has no recorded location [GO_REF:0000015]